PMS1 (Homo sapiens): relations recorded in Comparative Toxicogenomics Database
This database curates links between chemicals and genes. Its gene-to-gene pairs are inferred by rule, often only because both genes are linked to the same chemical, so the cited papers may not show a direct effect.

PMS1 has its expression controlled by INS [PMID 28628672]; NOG [PMID 27188386]; TP53 [PMID 36634904].
PMS1 is affected by (-)-epigallocatechin 3-gallate [PMID 22079256]; 2,3,7,8-tetrachlorodibenzodioxine [PMID 17101203, 20106945, 21632981]; 3-isobutyl-1-methyl-7H-xanthine [PMID 28628672]; N(alpha)-methyl-L-tryptophan [PMID 31054353]; Resveratrol [PMID 19167446, 25888808, 33775663]; Selenium [PMID 19244175]; Vincristine [PMID 23649840]; Vitamin E [PMID 19244175]; Zinc deficiency [PMID 18593933]; acrolein [PMID 32699268]; aflatoxin B1 [PMID 27153756]; all-trans-retinoic acid [PMID 33167477]; alpha-pinene [PMID 32699268]; aristolochic acid A [PMID 33212167]; benzo[a]pyrene [PMID 20064835]; bis(2-chloroethyl) sulfide [PMID 33491125]; bisphenol A [PMID 28628672, 31601247]; bisphenol F [PMID 28628672]; cadmium dichloride [PMID 12160620]; copper(II) oxide [PMID 22077320]; copper(II) sulfate [PMID 19549813]; coumestrol [PMID 19167446]; cyclosporin A [PMID 20106945]; dexamethasone [PMID 28628672]; dicrotophos [PMID 28302478].
PMS1 is affected by dorsomorphin [PMID 27188386]; doxorubicin [PMID 27181935, 36634904]; ethyl methanesulfonate [PMID 23649840]; formaldehyde [PMID 23649840]; fulvestrant [PMID 31601247]; indometacin [PMID 28628672]; methyl methanesulfonate [PMID 23649840]; ochratoxin A [PMID 29098329]; ozone [PMID 32699268]; paracetamol [PMID 21420995]; perfluorooctane-1-sulfonic acid [PMID 27153767]; potassium chromate [PMID 22079256]; sodium arsenite [PMID 28589171]; temozolomide [PMID 20980775]; trichostatin A [PMID 24935251]; urethane [PMID 28818685]; valproic acid [PMID 17292431, 23179753, 24383497, 25979313, 26272509, 27188386 and 1 more]; volatile organic compound [PMID 32699268].